Adult stomach
Organism: Homo sapiens
Source: UniProt tissue, tissue

Members (4):
- ASCL4, CLIC2, SULT1C2, TNFRSF6B